# pristanoyl-CoA

SwissLipids class SLM:000389833.
Parent class: branched chain fatty acyl-CoA
Formula: C40H68N7O17P3S
SMILES: CC(C)CCCC(C)CCCC(C)CCCC(C)C(=O)SCCNC(=O)CCNC(=O)[C@H](O)C(C)(C)COP([O-])(=O)OP([O-])(=O)OC[C@H]1O[C@H]([C@H](O)[C@@H]1OP([O-])([O-])=O)n1cnc2c(N)ncnc12
ChEBI: CHEBI:77250
Lipid structures in the class: 2
PMIDs: 10198260, 17613526

pristanoyl-CoA + H2O => CoA + H+ + pristanate (RHEA:40416), catalysed by Acot6 (Mus musculus)
ATP + pristanate + CoA => diphosphate + pristanoyl-CoA + AMP (RHEA:47265), catalysed by Acsl1 (Rattus norvegicus), SLC27A2 (Homo sapiens)
Proteins acting on it or on its members in Mus musculus (Mouse): Acot6 (Acyl-coenzyme A thioesterase 6)
Proteins acting on it or on its members in Rattus norvegicus (Rat): Acsl1 (Long-chain-fatty-acid--CoA ligase 1)
Proteins acting on it or on its members in Homo sapiens (Human): SLC27A2 (Long-chain fatty acid transport protein 2)